Pathway figure: Immunotherapy .drugs used in combination therapy in the studies
Paper: Dosing immunotherapy combinations: Analysis of 3,526 patients for toxicity and response patterns. Mina Nikanjam, et al. Oncoimmunology. 2017;6(8):e1338997. PMC5593707, F2
Automatic matches of the figure's words to Homo sapiens gene names (unchecked): CD274, PDCD1, TNFRSF9, CTLA4, TNFRSF4

Caption: Immunotherapy .drugs used in combination therapy in the studies. Red boxes denote targets and associated therapeutics. Drugs without FDA approved indications are denoted by italics. Also included in the studies: IDO-1 is an enzyme in the immune tolerance pathway (IDO-1 inhibitors: epacadostat, indoximod). Toll-like receptor 9 is part of the innate immunity system (TLR-9 inhibitor: PF-3512576). Avelumab is an FDA-approved anti-PD-L1 agent but was not included in the figure because there were no combination studies during the time period analyzed.
